CTP biosynthesis via salvage pathway in Streptococcus pneumoniae (strain JJA)

Class: Pyrimidine metabolism

Sub-pathway: CTP from cytidine
Step 1 of 3: Uridine kinase, gene udk (SPJ_1126), UniProt C1CEH1, EC 2.7.1.48
  uridine + ATP = UMP + ADP + H(+) [RHEA:16825]
  cytidine + ATP = CMP + ADP + H(+) [RHEA:24674]
  Location: Cytoplasm
  Evidence for the pathway: by sequence model
